GnRH-GnRHR-PLCB-PKC signaling pathway
KEGG network element N00873, Homo sapiens
Type: Reference

[Definition]
GNRH1/2 -> GNRHR -> (GNAQ,GNA11) -> PLCB -> (Ca2+,DAG) -> PKC -> RAF1 -> MEK -> ERK -> ELK1 => (LHB,CGA,FSHB)

[Steps]
Step 1: GNRH1/2 (GNRH1, GNRH2) activates GNRHR.
Step 2: GNRHR activates (GNAQ,GNA11).
Step 3: (GNAQ,GNA11) activates PLCB (PLCB1, PLCB2, PLCB3, PLCB4).
Step 4: PLCB leads to (Ca2+,DAG) (Calcium cation, Diacylglycerol).
Step 5: (Ca2+,DAG) activates PKC (PRKCA, PRKCB, PRKCG).
Step 6: PKC activates RAF1.
Step 7: RAF1 activates MEK (MAP2K1, MAP2K2).
Step 8: MEK activates ERK (MAPK1, MAPK3).
Step 9: ERK activates ELK1.
Step 10: ELK1 induces expression of (LHB,CGA,FSHB).

[Metabolites]
* Calcium cation (C00076)
* Diacylglycerol (C00165)

[Genes]
* GNRH1; gonadotropin releasing hormone 1 (GeneID 2796)
* GNRH2; gonadotropin releasing hormone 2 (GeneID 2797)
* GNRHR; gonadotropin releasing hormone receptor (GeneID 2798)
* GNAQ; G protein subunit alpha q (GeneID 2776)
* GNA11; G protein subunit alpha 11 (GeneID 2767)
* PLCB1; phospholipase C beta 1 (GeneID 23236)
* PLCB2; phospholipase C beta 2 (GeneID 5330)
* PLCB3; phospholipase C beta 3 (GeneID 5331)
* PLCB4; phospholipase C beta 4 (GeneID 5332)
* PRKCA; protein kinase C alpha (GeneID 5578)
* PRKCB; protein kinase C beta (GeneID 5579)
* PRKCG; protein kinase C gamma (GeneID 5582)
* RAF1; Raf-1 proto-oncogene, serine/threonine kinase (GeneID 5894)
* MAP2K1; mitogen-activated protein kinase kinase 1 (GeneID 5604)
* MAP2K2; mitogen-activated protein kinase kinase 2 (GeneID 5605)
* MAPK1; mitogen-activated protein kinase 1 (GeneID 5594)
* MAPK3; mitogen-activated protein kinase 3 (GeneID 5595)
* ELK1; ETS transcription factor ELK1 (GeneID 2002)
* LHB; luteinizing hormone beta polypeptide (GeneID 3972)
* CGA; glycoprotein hormones, alpha polypeptide (GeneID 1081)
* FSHB; follicle stimulating hormone subunit beta (GeneID 2488)

[Network maps]
* KISS1-GnRH-LH/FSH-E2 signaling (nt06323)

[Pathways]
* GnRH signaling pathway (hsa04912)

[References]
* Ruf F and Sealfon SC. Genomics view of gonadotrope signaling circuits. Trends Endocrinol Metab 15:331-8 (2004) doi:10.1016/j.tem.2004.07.008
* Harrison GS et al. Gonadotropin-releasing hormone and its receptor in normal and malignant cells. Endocr Relat Cancer 11:725-48 (2004) doi:10.1677/erc.1.00777
* Naor Z. Signaling by G-protein-coupled receptor (GPCR): studies on the GnRH receptor. Front Neuroendocrinol 30:10-29 (2009) doi:10.1016/j.yfrne.2008.07.001
